Equation: 4-hydroxybenzoate + H(+) = phenol + CO2
Left side:
- 4-hydroxybenzoate: CHEBI:17879; formula C7H5O3, charge -1; SMILES O=C([O-])c1ccc(O)cc1
- H(+) [hydron]: CHEBI:15378; formula H, charge 1; SMILES [H+]
Right side:
- phenol: CHEBI:15882; formula C6H6O, charge 0; SMILES Oc1ccccc1
- CO2 [carbon dioxide]: CHEBI:16526; formula CO2, charge 0; SMILES O=C=O
Reaction SMILES (left to right): O=C([O-])C1=CC=C(O)C=C1.[H+]>>OC1=CC=CC=C1.O=C=O
Status: approved, chemically balanced.

Enzymes curated in Swiss-Prot (4 proteins, 4 organisms):
- Bacillus subtilis (strain 168): bsdC (P94405; experimental; PMID:18388975, PMID:15979273)
- Chlamydia pneumoniae (Chlamydophila pneumoniae): CPn_0328 (Q9Z8L0; experimental; PMID:17211544)
- Escherichia coli O157:H7: edcC (Q7DBA7; experimental; PMID:15979273)
- Sedimentibacter hydroxybenzoicus (Clostridium hydroxybenzoicum): shdC (Q9S4M7; experimental; PMID:7744052, PMID:10438791, PMID:15979273)

Literature: PMID:17211544, PMID:18388975

Enzyme classification: EC 4.1.1.61, 4-hydroxybenzoate decarboxylase
Gene Ontology function: GO:0018799 4-hydroxybenzoate decarboxylase activity
Cross-references: MetaCyc 4-HYDROXYBENZOATE-DECARBOXYLASE-RXN; KEGG R01238
Rhea entry RHEA:10876.
